# Agpat4, 1-acylglycerol-3-phosphate O-acyltransferase 4 (lysophosphatidic acid acyltransferase, delta) (Mus musculus)

Lipid-related gene in the LIPID MAPS Proteome Database (LMP003048). Gene ID 68262. UniProt Q8K4X7.

Synonyms: 1500003P24Rik
Alternate names: 1-acyl-sn-glycerol-3-phosphate acyltransferase delta; 1-AGPAT 4; LPAAT-delta; 1-AGP acyltransferase 4; lysophosphatidic acid acyltransferase delta; lysophosphatidic acid acyltransferase-delta; 1-acylglycerol-3-phosphate O-acyltransferase 1 (lysophosphatidic acid acyltransferase, delta)
Map Location: 17 17 A2
EC Number: 2.3.1.51
Catalytic Activity: Acyl-CoA + 1-acyl-sn-glycerol 3-phosphate = CoA + 1,2-diacyl-sn-glycerol 3-phosphate.
Function: Converts lysophosphatidic acid (LPA) into phosphatidic acid by incorporating an acyl moiety at the sn-2 position of the glycerol backbone. {ECO:0000269 PubMed:15367102}.
Pathway: Phospholipid metabolism; CDP-diacylglycerol biosynthesis; CDP-diacylglycerol from sn-glycerol 3-phosphate: step 2/3.
Similarity: Belongs to the 1-acyl-sn-glycerol-3-phosphate acyltransferase family. {ECO:0000305}.
Subcellular Location: Membrane {ECO:0000305}; Multi-pass membrane protein {ECO:0000305}.
Tissue Specificity: Expressed at a high levels in the brain, at intermediate or low levels in skeletal muscles, gut, kidney, spleen and lung. Barely detectable in heart and liver. {ECO:0000269 PubMed:15367102}.
KEGG pathways: Glycerolipid metabolism; Glycerophospholipid metabolism
Reactome pathways: Synthesis of PA
GO function: 1-acylglycerol-3-phosphate O-acyltransferase activity (IEA)
GO process: CDP-diacylglycerol biosynthetic process (IEA)
GO component: integral component of membrane (IEA)
Domains: Phospholipid/glycerol acyltransferase